One subsystem of Rienksma2014 - Genome-scale constraint-based metabolic model of M.tuberculosis (BioModels MODEL1411110000), a genome-scale metabolic model of Mycobacterium tuberculosis: 1 reaction and 2 genes.

1. R02163b, EC 1.6.99.3
   H+ + NADH + Ubiquinone (n=7) => NAD+ + Ubiquinol (n=7)  (cytoplasm)
   Genes: Rv0392c or Rv1854c

Genes: Rv0392c, Rv1854c

Subsystem: respiratory chain